D-xylose 1-dehydrogenase
KEGG ortholog K22185
Symbol: xylB
EC: 1.1.1.175

## Reactions catalysed
* D-Xylose + NAD+ <=> D-Xylonolactone + NADH + H+ (R01429)

## Pathways
* Pentose and glucuronate interconversions (map00040)
* Metabolic pathways (map01100)

## Functional classification
* Enzymes > 1. Oxidoreductases > 1.1  Acting on the CH-OH group of donors > 1.1.1  With NAD+ or NADP+ as acceptor > 1.1.1.175  D-xylose 1-dehydrogenase

## Cross-references
* COG: COG1028
* GO: 0047838

## References
* Stephens C et al. Genetic analysis of a novel pathway for D-xylose metabolism in Caulobacter crescentus. J Bacteriol 189:2181-5 (2007) doi:10.1128/JB.01438-06
